# DPM3
Organism: Homo sapiens
Identifier: Q9P2X0
Protein name: Dolichol-phosphate mannosyltransferase subunit 3

Regulation collected from pathway and interaction resources:
1. Signalling regulators without a cited paper, each inhibits DPM3: PLCG1 [Wang]
2. Binding partners, no direction known: DPM1 [BioGRID, HINT, HPRD, IntAct; PMID 10835346, 16280320, 10944123, 23856421]; DPM2 [HINT, HPRD, IntAct; PMID 10835346, 10944123]

Intercellular roles and location: intracellular, transmembrane